5-keto-D-gluconate 5-reductase (Gluconate 5-dehydrogenase, idnO, UniProt P0A9P9)

Organism: Escherichia coli K-12
EC: 1.1.1.69

Reactions catalysed:
5-Keto-D-gluconate + Hydrogen Ion + NADPH => NADP + Gluconic acid

Function:
Involved in oxidoreductase activity. Catalyzes a reversible reduction of 5-ketoglutanate to form D-gluconate. Dependent on NADP, almost inactive with NAD.